MNXR173578: beta-D-mannoside mannohydrolase

Reaction: alpha-D-mannopyranose + ROH = beta-D-Mannoside + H2O
Not balanced or not checked.
Compounds:
- alpha-D-mannopyranose (MNXM1364106; chebi:28729), C6H12O6, charge 0, SMILES OC[C@H]1O[C@H](O)[C@@H](O)[C@@H](O)[C@@H]1O
- ROH (MNXM162349; keggC:C01335), H4O*, charge 0, SMILES [H]O[*]([H])([H])[H]
- beta-D-Mannoside (MNXM736152; seedM:cpd12117), C6H11O6*, charge 0, SMILES [*]O[C@@H]1O[C@H](CO)[C@@H](O)[C@H](O)[C@@H]1O
- H2O (WATER; mnx:WATER), H2O, charge 0, SMILES [H]O[H]
EC numbers: 3.2.1.25 (beta-mannosidase)

The same reaction in each source database:
- ModelSEED rxn15766 (beta-D-mannoside mannohydrolase; R08613): H2O + beta-D-Mannoside = ROH + alpha-D-Mannose
